Reaction: NADH (MNXM10) + (S)-lactate (MNXM1371363) + 2 H(+) (MNXM1) = (S)-lactaldehyde (MNXM732880) + NAD(+) (MNXM8) + H2O (WATER)
Mass and charge balanced.

The same reaction in each source database:
- BiGG: 2 H+ + L-Lactate + Nicotinamide adenine dinucleotide - reduced = H2O H2O + L-Lactaldehyde + Nicotinamide adenine dinucleotide
- BiGG: 2 H+ + L-Lactate + Nicotinamide adenine dinucleotide - reduced = H2O H2O + Nicotinamide adenine dinucleotide + L-Lactaldehyde
- KEGG: (S)-Lactaldehyde + NAD+ + H2O <=> (S)-Lactate + NADH + H+
- MetaCyc: (S)-lactaldehyde + NAD+ + H2O => (S)-lactate + NADH + 2 H+
- Rhea: (S)-lactaldehyde + NAD(+) + H2O = (S)-lactate + NADH + 2 H(+)
- SABIO-RK: NAD+ + H2O + L-Lactaldehyde = NADH + H+ + L-Lactate
- ModelSEED: H2O + NAD + L-Lactaldehyde = NADH + 2 H+ + L-Lactate
- VMH: Water + Nicotinamide adenine dinucleotide + (S)-lactaldehyde => 2 h + Nicotinamide adenine dinucleotide - reduced + L-lactate

Names: Lactaldehyde dehydrogenase; Lactaldehyde dehydrogenase, mitochondrial; (S)-lactaldehyde:NAD+ oxidoreductase; Aldehyde dehydrogenase 5; NAD+ L-lactaldehyde dehydrogenase; R01446; lactaldehyde dehydrogenase; Aldehyde dehydrogenase 5, mitochondrial; ALD5_2; glycolaldehyde dehydrogenase; aldehyde dehydrogenase (NAD(+))
EC numbers: 1.2.1.-; 1.2.1.21 (glycolaldehyde dehydrogenase); 1.2.1.22 (lactaldehyde dehydrogenase); 1.2.1.3 (aldehyde dehydrogenase (NAD(+)))
Source identifiers: BiGG LCADi, BiGG LCADm, KEGG R01446, MetaCyc LACTALDDEHYDROG-RXN, Rhea 14277, SABIO-RK 164, ModelSEED rxn01053, ModelSEED rxn30087, VMH LCADi, VMH LCADim
MetaNetX MNXR101018
